Candidate Homo sapiens genes, from OCR of the figure and alias matching: TLR4, TBK1, RBBP5, SOX2, NANOG

Caption: Effect of RBBP5 inhibition on glioblastoma. (A) The TLR4 signaling pathway is silenced in glioblastoma CSC; (B) inhibition of key molecules downstream of TLR4 depletes CSC from glioblastoma and hinder tumor growth.
Paper: TLR4 in glioblastoma—when cancer stem cells ignore “danger signals”. Christoph P. Beier, et al. Stem Cell Investig. 2017;4:66. PMC5539397, Figure 1
Pathway figure: Effect of RBBP5 inhibition on glioblastoma
